MNXR191320: (25R)-3alpha,7alpha-dihydroxy-5beta-cholestan-26-al 26-hydroxylase

Reaction: (25R)-3alpha,7alpha-dihydroxy-5beta-cholestan-26-oate + 2 an oxidized adrenodoxin + H2O = (25R)-3alpha,7alpha-dihydroxy-5beta-cholestan-26-al + H(+) + O2 + 2 a reduced  adrenodoxin
Mass and charge balanced.

The same reaction in each source database:
- MetaCyc RXN-9844 ((25R)-3alpha,7alpha-dihydroxy-5beta-cholestan-26-al 26-hydroxylase): (25R)-3alpha,7alpha-dihydroxy-5beta-cholestan-26-al + 2 a reduced  adrenodoxin + dioxygen + H+ => (25R)-3alpha,7alpha-dihydroxy-5-beta-cholestanate + 2 an oxidized adrenodoxin + H2O
- ModelSEED rxn42768 ((25R)-3alpha,7alpha-dihydroxy-5beta-cholestan-26-al 26-hydroxylase): O2 + H+ + (25R)-3alpha,7alpha-dihydroxy-5beta-cholestan-26-al + 2 Reduced-adrenal-ferredoxins = H2O + 3alpha,7alpha-Dihydroxy-5beta-cholestanate + 2 Oxidized-adrenal-ferredoxins
